Reaction: Bis(diphospho)-1D-myo-inositol trisphosphate + ADP = Diphosphoinositol tetrakisphosphate + ATP
Not balanced or not checked.
Compounds:
- Bis(diphospho)-1D-myo-inositol trisphosphate (MNXM1099657; sabiorkM:30080)
- ADP (MNXM40333; chebi:456216), C10H12N5O10P2, charge -3, SMILES NC1=NC=NC2=C1N=CN2[C@@H]1O[C@H](COP(=O)([O-])OP(=O)([O-])[O-])[C@@H](O)[C@H]1O
- Diphosphoinositol tetrakisphosphate (MNXM1364234; chebi:187038), C6H18O24P6, charge 0, SMILES O=P(O)(O)OC1C(OP(=O)(O)O)C(OP(=O)(O)O)C(OP(=O)(O)O)C(OP(=O)(O)O)C1OP(=O)(O)O
- ATP (MNXM3; chebi:30616), C10H12N5O13P3, charge -4, SMILES NC1=NC=NC2=C1N=CN2[C@@H]1O[C@H](COP(=O)([O-])OP(=O)([O-])OP(=O)([O-])[O-])[C@@H](O)[C@H]1O

The same reaction in each source database:
- SABIO-RK: ATP + Diphosphoinositol tetrakisphosphate = ADP + Bis(diphospho)-1D-myo-inositol trisphosphate

Names: inositol-hexakisphosphate 5-kinase
EC numbers: 2.7.4.21 (inositol-hexakisphosphate 5-kinase)
Source identifiers: SABIO-RK 14291
MetaNetX MNXR172180
